Target: BPY2B
Organism: Homo sapiens
Identifier: O14599
Protein name: Testis-specific basic protein Y 2

Regulation collected from pathway and interaction resources:
Binding partners, no direction known: MAP1S [HPRD, Lit-BM-17, SPIKE; PMID 14627543]; UBE3A [HPRD, SPIKE; PMID 12207887, 16713569]

Intercellular roles and location: intracellular